# Straboviridae SbcC-like subunit of palindrome specific endonuclease
KEGG ortholog K27726

Functional classification:
KEGG Orthology (KO) > Not Included in Pathway or Brite > Unclassified: genetic information processing > Viral proteins
